Pathway: peptidoglycan biosynthesis
Organism: Anaeromyxobacter dehalogenans (strain 2CP-C)

Class: Cell wall biogenesis

Member: D-alanine--D-alanine ligase, gene ddl (Adeh_3774), UniProt Q2IG33, EC 6.3.2.4
  2 D-alanine + ATP = D-alanyl-D-alanine + ADP + phosphate + H(+) [RHEA:11224]
  Cofactors: Mg(2+), Mn(2+)
  Location: Cytoplasm
  Function: Cell wall formation.
  Evidence for the pathway: by sequence model
Member: Phospho-N-acetylmuramoyl-pentapeptide-transferase, gene mraY (Adeh_3768), UniProt Q2IG26, EC 2.7.8.13
  UDP-N-acetyl-alpha-D-muramoyl-L-alanyl-gamma-D-glutamyl-meso-2,6-diaminopimeloyl-D-alanyl-D-alanine + di-trans,octa-cis-undecaprenyl phosphate = di-trans,octa-cis-undecaprenyl diphospho-N-acetyl-alpha-D-muramoyl-L-alanyl-D-glutamyl-meso-2,6-diaminopimeloyl-D-alanyl-D-alanine + UMP [RHEA:28386]
  Cofactors: Mg(2+)
  Location: Cell inner membrane; Multi-pass membrane protein
  Function: Catalyzes the initial step of the lipid cycle reactions in the biosynthesis of the cell wall peptidoglycan: transfers peptidoglycan precursor phospho-MurNAc-pentapeptide from UDP-MurNAc-pentapeptide onto the lipid carrier undecaprenyl phosphate, yielding undecaprenyl-pyrophosphoryl-MurNAc-pentapeptide, known as lipid I.
  Evidence for the pathway: by sequence model
Member: UDP-N-acetylglucosamine 1-carboxyvinyltransferase, gene murA (Adeh_0364), UniProt Q2IMV5, EC 2.5.1.7
  phosphoenolpyruvate + UDP-N-acetyl-alpha-D-glucosamine = UDP-N-acetyl-3-O-(1-carboxyvinyl)-alpha-D-glucosamine + phosphate [RHEA:18681]
  Location: Cytoplasm
  Function: Cell wall formation. Adds enolpyruvyl to UDP-N-acetylglucosamine.
  Evidence for the pathway: by sequence model
Member: UDP-N-acetylenolpyruvoylglucosamine reductase, gene murB (Adeh_3773), UniProt Q2IG34, EC 1.3.1.98
  UDP-N-acetyl-alpha-D-muramate + NADP(+) = UDP-N-acetyl-3-O-(1-carboxyvinyl)-alpha-D-glucosamine + NADPH + H(+) [RHEA:12248]
  Cofactors: FAD
  Location: Cytoplasm
  Function: Cell wall formation.
  Evidence for the pathway: by sequence model
Member: UDP-N-acetylmuramate--L-alanine ligase, gene murC (Adeh_3772), UniProt Q2IG30, EC 6.3.2.8
  UDP-N-acetyl-alpha-D-muramate + L-alanine + ATP = UDP-N-acetyl-alpha-D-muramoyl-L-alanine + ADP + phosphate + H(+) [RHEA:23372]
  Location: Cytoplasm
  Function: Cell wall formation.
  Evidence for the pathway: by sequence model
Member: UDP-N-acetylmuramoylalanine--D-glutamate ligase, gene murD (Adeh_3769), UniProt Q2IG29, EC 6.3.2.9
  UDP-N-acetyl-alpha-D-muramoyl-L-alanine + D-glutamate + ATP = UDP-N-acetyl-alpha-D-muramoyl-L-alanyl-D-glutamate + ADP + phosphate + H(+) [RHEA:16429]
  Location: Cytoplasm
  Function: Cell wall formation. Catalyzes the addition of glutamate to the nucleotide precursor UDP-N-acetylmuramoyl-L-alanine (UMA).
  Evidence for the pathway: by sequence model
Member: UDP-N-acetylglucosamine--N-acetylmuramyl-(pentapeptide) pyrophosphoryl-undecaprenol N-acetylglucosamine transferase, gene murG (Adeh_3771), UniProt Q2IG27, EC 2.4.1.227
  di-trans,octa-cis-undecaprenyl diphospho-N-acetyl-alpha-D-muramoyl-L-alanyl-D-glutamyl-meso-2,6-diaminopimeloyl-D-alanyl-D-alanine + UDP-N-acetyl-alpha-D-glucosamine = di-trans,octa-cis-undecaprenyl diphospho-[N-acetyl-alpha-D-glucosaminyl-(1->4)]-N-acetyl-alpha-D-muramoyl-L-alanyl-D-glutamyl-meso-2,6-diaminopimeloyl-D-alanyl-D-alanine + UDP + H(+) [RHEA:31227]
  Location: Cell inner membrane; Peripheral membrane protein; Cytoplasmic side
  Evidence for the pathway: by sequence model
